Organism: Homo sapiens
Source: DisGeNet, disease

Members (5):
- CAT, CRBN, EPHX1, RHOA, WNT11

Category: Abnormalities, Drug-Induced